Squalene 2,3-oxide (cpd00776) in ModelSEED biochemistry

formula C30H50O, charge 0, mass 426.0; SMILES CC(C)=CCC/C(C)=C/CC/C(C)=C/CC/C=C(\C)CC/C=C(\C)CC[C@@H]1OC1(C)C; InChIKey QYIMSPSDBYKPPY-RSKUXYSASA-N

Synonyms: (3S)-2,3-epoxy-2,3-dihydrosqualene; (3S)-2,3-epoxysqualene; (3S)-2,2-dimethyl-3-[(3E,7E,11E,15E)-3,7,12,16,20-pentamethylhenicosa-3,7,11,15,19-pentaen-1-yl]oxirane; (3S)-2,3-Epoxy-2,3-dihydrosqualene; (3S)-2,3-dihydro-2,3-epoxysqualene; (S)-2,3-Epoxysqualene; (S)-2,3-dihydro-2,3-epoxysqualene; (S)-2,3-epoxy-2,3-dihydrosqualene

KEGG C01054; MetaCyc EPOXYSQUALENE; ChEBI 15441; BiGG Ssq23epx

Formed in:
- NADPH + O2 + H+ + Supraene => H2O + NADP + Squalene 2,3-oxide (rxn02063, EC 1.14.13.132, 1.14.99.7)
- O2 + Supraene + AH2 <=> H2O + Squalene 2,3-oxide + A (rxn06266, EC 1.14.13.132)
- Squalene 2,3-oxide [outside] <=> Squalene 2,3-oxide [inside] (rxn09640)
- NADH + O2 + H+ + Supraene => H2O + NAD + Squalene 2,3-oxide (rxn13399)
- NADPH + O2 + Supraene => NADP + Squalene 2,3-oxide (rxn31029)
- O2 + Supraene + Donor-H2 <=> H2O + Squalene 2,3-oxide + Acceptor (rxn38712, EC 1.14.99.7)
- O2 + Supraene + reduced [NADPH--hemoprotein reductase] <=> H2O + H+ + Squalene 2,3-oxide + oxidized [NADPH--hemoprotein reductase] (rxn49672)
- O2 + 2 H+ + Supraene + 2 Fe(II)-[cytochrome b5] <=> H2O + Squalene 2,3-oxide + 2 Fe(III)-[cytochrome b5] (rxn54574)
Consumed in:
- Squalene 2,3-oxide => Sterol (rxn01526)
- Squalene 2,3-oxide => Lanosterol (rxn02290, EC 5.4.99.7)
- Squalene 2,3-oxide <=> Cycloartenol (rxn02291, EC 5.4.99.8)
- Squalene 2,3-oxide => Lupeol (rxn04327, EC 5.4.99.41)
- Squalene 2,3-oxide => beta-Amyrin (rxn04330, EC 5.4.99.39)
- Squalene 2,3-oxide => alpha-Amyrin (rxn04332, EC 5.4.99.40)
- Squalene 2,3-oxide <=> Triterpenoid (rxn06340)
- Squalene 2,3-oxide => Euphol (rxn11887)
- Squalene 2,3-oxide => Cucurbitacin E (rxn11889)
- Squalene 2,3-oxide => 3beta-Hydroxysterol (rxn15304)
- Squalene 2,3-oxide => Taraxerol (rxn16318, EC 5.4.99.35)
- Squalene 2,3-oxide => Cucurbitadienol (rxn16534, EC 5.4.99.33)
- Squalene 2,3-oxide => (17Z)-Protosta-17(20),24-dien-3beta-ol (rxn16535, EC 5.4.99.32)
- H2O + Squalene 2,3-oxide => Arabidiol (rxn16546, EC 4.2.1.124)
- H2O + Squalene 2,3-oxide => Dammarenediol II (rxn16547, EC 4.2.1.125)
- Squalene 2,3-oxide => Thalianol (rxn16555, EC 5.4.99.31)
- Squalene 2,3-oxide => Germanicol (rxn16556, EC 5.4.99.34)
- Squalene 2,3-oxide => Isomultiflorenol (rxn16557, EC 5.4.99.36)
- Squalene 2,3-oxide => Camelliol C (rxn16559, EC 5.4.99.38)
- H2O + Squalene 2,3-oxide => Lupan-3beta,20-diol (rxn16591, EC 4.2.1.128)
- Squalene 2,3-oxide => Shionon (rxn16744, EC 5.4.99.46)
- Squalene 2,3-oxide => Parkeol (rxn16745, EC 5.4.99.47)
- Squalene 2,3-oxide => Achilleol B (rxn16746, EC 5.4.99.48)
- Squalene 2,3-oxide => Glutinol (rxn16747, EC 5.4.99.49)
- Squalene 2,3-oxide => Friedelin (rxn16748, EC 5.4.99.50)
- Squalene 2,3-oxide <=> Baccharis oxide (rxn16749, EC 5.4.99.51)
- Squalene 2,3-oxide => alpha-seco-Amyrin (rxn16750, EC 5.4.99.52)
- Squalene 2,3-oxide => Marneral (rxn16751, EC 5.4.99.53)
- Squalene 2,3-oxide => beta-seco-Amyrin (rxn16752, EC 5.4.99.54)
- Squalene 2,3-oxide => delta-Amyrin (rxn16753, EC 5.4.99.55)
- Squalene 2,3-oxide => Tirucalla-7,24-dien-3beta-ol (rxn16754, EC 5.4.99.56)
- Squalene 2,3-oxide => Baruol (rxn16755, EC 5.4.99.57)
- Squalene 2,3-oxide => multiflorenol (rxn22389, EC 5.4.99.-)
- Squalene 2,3-oxide => tirucalla-7,24-diene-3beta-ol (rxn22780, EC 5.4.99.56)
- Squalene 2,3-oxide <=> CPD2GG-5266 (rxn28829, EC 5.4.99.-)
- Squalene 2,3-oxide => CPDQT-50 (rxn28912)
- Squalene 2,3-oxide <=> beta-seco-amyrin (rxn37830)
- Squalene 2,3-oxide <=> alpha-seco-amyrin (rxn37831)
- Squalene 2,3-oxide => Isoarborinol (rxn41497)
- Squalene 2,3-oxide => (17Z)-protosta-17(20),24-dien-3beta-ol (rxn49986)
- Squalene 2,3-oxide => beta-amyrin (rxn49989)
- Squalene 2,3-oxide => achilleol A (rxn57682)